Organism: Streptococcus gordonii (strain Challis / ATCC 35105 / BCRC 15272 / CH1 / DL1 / V288)

Member: Glycerol-3-phosphate dehydrogenase [NAD(P)+], gene gpsA (SGO_0164), UniProt A8AUM5, EC 1.1.1.94
  dihydroxyacetone phosphate + NADH + H(+) => sn-glycerol 3-phosphate + NAD(+) [RHEA:11092]
  dihydroxyacetone phosphate + NADPH + H(+) => sn-glycerol 3-phosphate + NADP(+) [RHEA:11096]
  Location: Cytoplasm
  Function: Catalyzes the reduction of the glycolytic intermediate dihydroxyacetone phosphate (DHAP) to sn-glycerol 3-phosphate (G3P), the key precursor for phospholipid synthesis.
  Evidence for the pathway: by sequence model

Pathway: glycerophospholipid metabolism (membrane lipid metabolism) in Streptococcus gordonii (strain Challis / ATCC 35105 / BCRC 15272 / CH1 / DL1 / V288).
